Genetic alterations driving glioblastoma pathogenesis
Glioblastoma at the crossroads: current understanding and future therapeutic horizons. Shilpi Singh, et al. Signal Transduct Target Ther. 2025;10(NA). PMC12238593, F4

Genetic alterations driving glioblastoma pathogenesis. The schematic illustrates key oncogenic genetic alterations contributing to glioblastoma (GBM) development and progression. Receptor tyrosine kinases (RTKs), such as EGFR, PDGFR, FGFR, and VGFR, initiate downstream signaling cascades, including the PI3K/AKT/mTOR and RAS/RAF/MEK/ERK pathways. Loss of tumor suppressors (e.g., PTEN, CDKN2A, RB1, p53) and overactivation of oncogenes (e.g., EGFR, MDM2, CDK4/6, TERT, MYB, SOX2, AREG) promote cell cycle progression, proliferation, stemness, survival, angiogenesis, and resistance to apoptosis. DNA damage response elements (ATM/ATR-Chk1/Chk2) are activated by radiation and chemotherapy (TMZ) but are frequently bypassed in GBM. Downstream transcriptional regulators such as MYB and SOX2 further enhance tumor cell plasticity and malignancy. Collectively, these alterations reprogram the tumor cell phenotype, driving GBM progression and therapy resistance

Automatic matches of the figure's words to Homo sapiens gene names (unchecked): EGFR, KRAS, CDKN2A, MDM2, CDK2, CDK4, RB1, MTOR, PTEN, E2F1, PDK1, ATM, ATR, CDC20, SOX2, MN1, BRAF, AREG, MYB
